Left side:
- [DsbD protein]-dithiol: GENERIC:15888; reactive part L-cysteine residue (CHEBI:29950, position C1); reactive part L-cysteine residue (CHEBI:29950, position C2)
- [thioredoxin]-disulfide: GENERIC:10700; reactive part L-cystine residue (CHEBI:50058, position n/n+3)
Right side:
- [DsbD protein]-disulfide: GENERIC:15889; reactive part L-cystine residue (CHEBI:50058)
- [thioredoxin]-dithiol: GENERIC:10698; reactive part L-cysteine residue (CHEBI:29950, position n); reactive part L-cysteine residue (CHEBI:29950, position n+3)
Reaction SMILES (left to right): *N[C@@H](CS)C(*)=O.*N[C@@H](CS)C(*)=O.*N[C@@H](CSSC[C@H](N*)C(*)=O)C(*)=O>>*N[C@@H](CSSC[C@H](N*)C(*)=O)C(*)=O.*N[C@@H](CS)C(*)=O.*N[C@@H](CS)C(*)=O
Status: approved, chemically balanced.

Literature: PMID:18571669, PMID:12925743, PMID:7628442, PMID:11114333, PMID:12033924, PMID:10760137

These participants make up RHEA:61596: [DsbD protein]-dithiol + [thioredoxin]-disulfide = [DsbD protein]-disulfide + [thioredoxin]-dithiol
Cross-references: MetaCyc RXN-20161
Comment: RHEA:61596 part of RHEA:20732
